pun (ZFIN:ZDB-GENE-070117-2285)
Organism: Danio rerio
Type: Gene Ontology causal activity model

Annotated activities:
- ZDB-GENE-070117-2285 acts causally upstream of or within developmental pigmentation [mutant phenotype: PMID 9007256]